DDI1 (SGD:S000000945)
GO-CAM causal activity model. Organism: Saccharomyces cerevisiae S288C.

Annotated activities:
- DDI1 has SNARE binding [direct assay: PMID 10330187]
- DDI1 has aspartic-type endopeptidase activity; part of membrane protein proteolysis [direct assay: PMID 41530178]
- DDI1 has aspartic-type endopeptidase activity [direct assay, mutant phenotype: PMID 32193351]
- DDI1 acts in protein secretion [mutant phenotype: PMID 21094643]
- DDI1 acts in ubiquitin-dependent protein catabolic process [mutant phenotype: PMID 12051757]
- DDI1 acts in positive regulation of DNA replication [mutant phenotype: PMID 31276951]
- DDI1 acts in protein transport to vacuole involved in ubiquitin-dependent protein catabolic process via the multivesicular body sorting pathway [genetic interaction: PMID 29444958]
- DDI1 acts in protein transport to vacuole involved in ubiquitin-dependent protein catabolic process via the multivesicular body sorting pathway (input CPS1) [mutant phenotype: PMID 29444958]
- DDI1 acts in vesicle-mediated transport [mutant phenotype: PMID 10330187]
- DDI1 has polyubiquitin modification-dependent protein binding [direct assay, mutant phenotype: PMID 32193351]
- DDI1 has proteasome regulatory particle binding [direct assay: PMID 15964793]
- DDI1 has protein-macromolecule adaptor activity; input HO; input proteasome regulatory particle [direct assay: PMID 15964793]
- DDI1 has ubiquitin binding [direct assay: PMID 11323716]
Other statements:
- DDI1 (located in plasma membrane) [direct assay: PMID 10330187]